GPHA2 (Homo sapiens): relations recorded in Comparative Toxicogenomics Database
This database curates links between chemicals and genes. Its gene-to-gene pairs are inferred by rule, often only because both genes are linked to the same chemical, so the cited papers may not show a direct effect.

GPHA2 has its expression controlled by NOG [PMID 27188386].
GPHA2 is affected by CGP 52608 [PMID 28238834]; aflatoxin B1 [PMID 27153756]; benzo[a]pyrene [PMID 27901495]; bisphenol A [PMID 30903817, 31601247]; cyclosporin A [PMID 25562108]; dorsomorphin [PMID 27188386]; entinostat [PMID 26272509, 27188386]; quercetin [PMID 21632981]; testosterone [PMID 33359661].
GPHA2 is in a complex with RORA.